Organism: Homo sapiens
Assembly: Heterotrimer

Components:
1. IFNA10 (Interferon alpha-10, UniProt P01566), 1 copy
2. IFNAR1 (Interferon alpha/beta receptor 1, UniProt P17181), 1 copy
3. IFNAR2 (Interferon alpha/beta receptor 2, UniProt P48551), 1 copy

Evidence: biological system reconstruction evidence based on paralogy evidence used in manual assertion (ECO:0005546)
References: PMID 30936491, PMID 23046138

Complex: Interferon alpha receptor-ligand complex, IFNA10 variant
Complex Portal accession: CPX-6002
Also called: Type I IFN receptor-ligand complex; Interferon alpha beta receptor-ligand complex; IFNAR complex; Type I interferon receptor-ligand complex

Receptor-ligand complex whose formation is triggered in response to viruses, bacteria or microbial nucleic acids to engage downstream signalling pathways that activate innate and adaptive immune responses. Following complex assembly TYK2 (P29597) and/or members of the JAK family of tyrosine-protein kinases are activated by reciprocal transphosphorylation. Subsequently, they phosphorylate several tyrosine residues in the membrane-distal, intracellular domains of IFNAR1 and IFNAR2, which, in turn, recruit further effector proteins that propagate downstream signalling.

Properties: There are three different types of IFNs (I–III), and the type I IFNs are the largest family. It can be divided into five classes (IFN-alpha, beta, epsilon, kappa and omega), of which IFN-alpha can be further divided into 12 subtypes (IFNA1,2,4,5,6,7,8,10,14,16,17,21). IFNAR1 and IFNAR2 are present as monomers at the plasma membrane of unstimulated cells. Upon stimulus induction (e.g. viral infection), type I IFNs bind IFNAR1 and IFNAR2 triggering the formation of an active signalling complex.

Gene Ontology: type I interferon signaling pathway (GO:0060337); type I interferon receptor activity (GO:0004905); cellular response to virus (GO:0098586); protein tyrosine kinase activity (GO:0004713)